A biochemical reaction

[Equation]
16-Hydroxypalmitate + NADPH + Oxygen + H+ <=> 10,16-Dihydroxyhexadecanoic acid + NADP+ + H2O

[Compounds]
H2O (C00001, H2O)
NADPH (C00005, C21H30N7O17P3)
NADP+ (C00006, C21H29N7O17P3)
Oxygen (C00007, O2)
H+ (C00080, H)
10,16-Dihydroxyhexadecanoic acid (C08285, C16H32O4)
16-Hydroxypalmitate (C18218, C16H32O3)

[Substrate-product pairs]
NADPH / NADP+ (RC00001)
10,16-Dihydroxyhexadecanoic acid / 16-Hydroxypalmitate (RC00709)

[Pathways]
Cutin, suberine and wax biosynthesis (map00073)

This reaction is 16-hydroxypalmitate,NADPH:oxygen oxidoreductase (10-hydroxylating).
KEGG reaction R09460

[Enzymes]
(EC 1.14.-.-)

[Orthologs]
cytochrome P450 family 77 subfamily A (CYP77A, K21995): Arabidopsis CYP77B1, UNE9, CYP77A6, CYP77A9, CYP77A4

[Comment]
fatty acid in-chain hydroxylase
